COG0451 (SEED subsystem)

Functional roles, each with the reactions it catalyses.

Tetraacyldisaccharide 4'-kinase (EC 2.7.1.130)
  rxn03181: ATP + Lipid A disaccharide <=> ADP + H+ + Lipid IV(A)
Lipid IVA 3-deoxy-D-manno-octulosonic acid transferase (EC 2.4.99.12) [often with (EC 2.4.99.13) also]
  rxn03182: CMP-KDO + Lipid IV(A) => CMP + H+ + KDO-lipid IV(A)
  rxn03439: CMP-KDO + KDO-lipid IV(A) => CMP + H+ + kdo2-lipid iva
Undecaprenyl-diphosphatase (EC 3.6.1.27)
  rxn03901: H2O + Bactoprenyl diphosphate => Phosphate + H+ + Undecaprenylphosphate
ADP-heptose--lipooligosaccharide heptosyltransferase II (EC 2.4.1.-)
  rxn08711: ADP-L-glycero-D-manno-heptose + heptosyl-kdo2-lipidA <=> ADP + H+ + heptosyl-heptosyl-kdo2-lipidA

Class: Experimental Subsystems > Plant-Prokaryote DOE project